Causal activity model. Organism: Saccharomyces cerevisiae S288C.

1. activity of CPX-1037 [PMID 14562095]
   occurs in: nucleus [PMID 14562095]

Gene products: CPX-1037

Model: CPX-1037